Regulon: GntR regulon
Organism: Acidovorax avenae subsp. citrulli AAC00-1
Source: RegPrecise 3
Regulator type: Transcription factor
Regulation mode: repressor
Size: 5 genes in 2 operons
Method: comparative genomics reconstruction; positions are relative to the first gene's start codon
Biological process: Gluconate utilization
Effector: Gluconate
Regulator family: LacI
Regulator locus tag: Aave_2798
Regulog: GntR - Comamonadaceae

Regulated operons:
- gntR. Sites: CTTGGATAGCGCTATCCGTT at -172 (score 6.1); GCAAGATAGCGCTATCCTAG at -55 (score 6.1). Genes: gntR (Aave_2798): Gluconate utilization transcriptional regulator GntR, LacI family.
- gntK-gntY-gntZ-gntX. Site: CTAGGATAGCGCTATCTTGC at -109 (score 6.1). Genes: gntK (Aave_2797): Thermoresistant gluconokinase (EC 2.7.1.12); gntY (Aave_2796): Predicted gluconate TRAP family transporter, DctQ subunit; gntZ (Aave_2795): Predicted gluconate TRAP family transporter, DctM subunit; gntX (Aave_2794): Predicted gluconate TRAP family transporter, DctP subunit.
